A KEGG ortholog group

## Functional classification
- KEGG Orthology (KO) > Brite Hierarchies > Protein families: genetic information processing > Transcription factors
- KEGG Orthology (KO) > Brite Hierarchies > Protein families: genetic information processing > Mitochondrial biogenesis
- KEGG Orthology (KO) > Brite Hierarchies > Protein families: signaling and cellular processes > Nuclear receptors
- Transcription factors > Eukaryotic type > Zinc finger > Cys4 estrogen receptor-like
- Mitochondrial biogenesis > Mitochondrial quality control factors > Regulator of mitochondrial biogenesis > Other regulator of mitochondrial biogenesis
- Nuclear receptors > 3. Estrogen like > 3B. Estrogen-related receptor

The ortholog described above: estrogen-related receptor alpha
KEGG ortholog K08552
Symbol: NR3B1, ESRRA

## Genes in model organisms
- Homo sapiens (human): ESRRA
- Mus musculus (house mouse): Esrra
- Rattus norvegicus (rat): Esrra
- Danio rerio (zebrafish): esrra

## References
- Giguere V et al. Identification of a new class of steroid hormone receptors. Nature 331:91-4 (1988) PMID:3267207
